MNXR174228: 3'-phosphatase

Reaction: 3-Prime-Ribonucleoside-Monophosphates (MNXM484541) + H2O (WATER) = Ribonucleosides (MNXM681147) + phosphate (MNXM9)
Not balanced or not checked.
EC numbers: 3.1.3.6 (3'-nucleotidase)

The same reaction in each source database:
- ModelSEED rxn17761 (3'-phosphatase; 3'-mononucleotidase; 3'-nucleotidase; 3'-ribonucleotidase; 3'-ribonucleotide phosphohydrolase; 3-NUCLEOTID-RXN.c): H2O + 3-Prime-Ribonucleoside-Monophosphates = Phosphate + Ribonucleosides
- ModelSEED rxn17762 (3'-phosphatase; 3'-mononucleotidase; 3'-nucleotidase; 3'-ribonucleotidase; 3'-ribonucleotide phosphohydrolase; 3-NUCLEOTID-RXN.p): H2O + 3-Prime-Ribonucleoside-Monophosphates = Phosphate + Ribonucleosides
